# mucin degradation locus of Bacteroides thetaiotaomicron (PUL0472)

Experimentally studied polysaccharide utilization locus (dbCAN-PUL).
Substrate: mucin
Direction: degradation
Organism: Bacteroides thetaiotaomicron
Genome: AE015928.1 , 5301977-5353000
Loci: BT4069-BT4096
Evidence: microarray, qPCR
PMID: 18996345
CAZyme families: CBM67|GH78,CE1,CE20|CE20,GH130_3,GH2,GH38,GH43_8,GH92
Paper: Mucosal glycan foraging enhances fitness and transmission of a saccharolytic human gut bacterial symbiont. 18996345, Cell Host Microbe. 2008 Nov 13;4(5):447-57. doi: 10.1016/j.chom.2008.09.007.

The distal human gut is a microbial bioreactor that digests complex carbohydrates. The strategies evolved by gut microbes to sense and process diverse glycans have important implications for the assembly and operation of this ecosystem. The human gut-derived bacterium Bacteroides thetaiotaomicron forages on both host and dietary glycans. Its ability to target these substrates resides in 88 polysaccharide utilization loci (PULs), encompassing 18% of its genome. Whole genome transcriptional profiling and genetic tests were used to define the mechanisms underlying host glycan foraging in vivo and in vitro. PULs that target all major classes of host glycans were identified. However, mucin O-glycans are the principal host substrate foraged in vivo. Simultaneous deletion of five genes encoding ECF-sigma transcription factors, which activate mucin O-glycan utilization, produces defects in bacterial persistence in the gut and in mother-to-offspring transmission. Thus, PUL-mediated glycan catabolism is an important component in gut colonization and may impact microbiota ecology.

Genes in order:

BT_4069, 1-1605 (+): conserved hypothetical protein, putative regulatory protein
BT_4070, 1796-2320 (+): transcription factor, GerE,DBD-SUPERFAMILY + 0039939
BT_4071, 2396-2626 (+): hypothetical protein
BT_4072, 2634-5183 (+): CAZyme, GH38
BT_4073, 5218-7566 (+): CAZyme, GH92
BT_4074, 7580-10663 (+): CAZyme, GH2
BT_4075, 11429-12832 (+): putative lipolytic enzyme, G-D-S-L family
BT_4076, 12903-15581 (+): CAZyme, CBM67 + GH78
BT_4077, 15591-16457 (+): CAZyme, CE1
BT_4078, 16789-17481 (+): Lipolytic enzyme, G-D-S-L family
BT_4079, 17509-19269 (+): conserved hypothetical protein
BT_4080, 19454-20824 (+): putative cell surface protein
BT_4081, 20856-23957 (+): transporter, TC 1.B.14.6.1
BT_4082, 23989-26040 (+): SusD homolog
BT_4083, 26060-27088 (+): hypothetical protein
BT_4084, 27115-28446 (+): conserved hypothetical protein
BT_4085, 28664-30520 (+): SusD homolog
BT_4086, 30550-31002 (+): hypothetical protein
BT_4087, 31020-32072 (+): hypothetical protein
BT_4088, 32097-35231 (+): SusC homolog
BT_4089, 35238-37034 (+): SusD homolog
BT_4090, 37039-40119 (+): transporter, TC 1.B.14.6.1
BT_4091, 40272-42260 (+): CAZyme, CE20 + CE20
BT_4092, 42298-44571 (+): CAZyme, GH92
BT_4093, 44690-46843 (+): CAZyme, GH92
BT_4094, 46870-48003 (+): CAZyme, GH130_3
BT_4095, 48010-49548 (+): CAZyme, GH43_8
BT_4096, 49642-51024 (+): lipolytic enzyme, G-D-S-L family